Organism: Wolbachia pipientis wMel

Sub-pathway: 5-amino-1-(5-phospho-D-ribosyl)imidazole-4-carboxamide from 5-amino-1-(5-phospho-D-ribosyl)imidazole-4-carboxylate
Step 1 of 2: Phosphoribosylaminoimidazole-succinocarboxamide synthase, gene purC (WD_1023), UniProt Q73GD4, EC 6.3.2.6
  5-amino-1-(5-phospho-D-ribosyl)imidazole-4-carboxylate + L-aspartate + ATP = (2S)-2-[5-amino-1-(5-phospho-beta-D-ribosyl)imidazole-4-carboxamido]succinate + ADP + phosphate + 2 H(+) [RHEA:22628]
  Evidence for the pathway: by sequence model

Pathway: IMP biosynthesis via de novo pathway (purine metabolism) in Wolbachia pipientis wMel.
